MNXR161848: Phospholipid: diacylglycerol acyltransferase (18:1(9Z)/16:0/16:1(9Z))

Reaction: 1-20:5(5Z,8Z,11Z,14Z,17Z)-2-lysophosphatidylethanolamine + Triacylglycerol (18:1(9Z)/16:0/16:1(9Z)) = Phosphatidylethanolamine(20:5(5Z,8Z,11Z,14Z,17Z)/16:1(9Z)) + 1,2-Diacyl-sn-glycerol (1-(9Z)-octadecenoyl,2-hexadecanoyl, 18:1(9Z)/16:0)
Not balanced or not checked.
Compounds:
- 1-20:5(5Z,8Z,11Z,14Z,17Z)-2-lysophosphatidylethanolamine (MNXM1091657; biggM:1agpe205)
- Triacylglycerol (18:1(9Z)/16:0/16:1(9Z)) (MNXM1094215; biggM:tag1819Z1601619Z)
- Phosphatidylethanolamine(20:5(5Z,8Z,11Z,14Z,17Z)/16:1(9Z)) (MNXM1093901; biggM:pe205n31619Z)
- 1,2-Diacyl-sn-glycerol (1-(9Z)-octadecenoyl,2-hexadecanoyl, 18:1(9Z)/16:0) (MNXM146745; biggM:12dgr1819Z160)

The same reaction in each source database:
- BiGG PLDAGAT_OLE_PALM_HDE_PE_14_c (Phospholipid: diacylglycerol acyltransferase (18:1(9Z)/16:0/16:1(9Z))): 1-20:5(5Z,8Z,11Z,14Z,17Z)-2-lysophosphatidylethanolamine + Triacylglycerol (18:1(9Z)/16:0/16:1(9Z)) = 1,2-Diacyl-sn-glycerol (1-(9Z)-octadecenoyl,2-hexadecanoyl, 18:1(9Z)/16:0) + Phosphatidylethanolamine(20:5(5Z,8Z,11Z,14Z,17Z)/16:1(9Z))
